Relations of Homo sapiens GALNT16 in HumanCyc, through Pathway Commons
Pathway Commons derived these pairs by rule from the database's reactions. Any PMIDs belong to those reactions, and may not test the pair.

GALNT16 catalyses a step that follows the step catalysed by CDC14A; CDC14B; CDC14C; CDKN3; CHP1; CTDNEP1; CTDP1; CTDSP1; CTDSP2; DUSP1; DUSP10; DUSP12; DUSP13A; DUSP13B; DUSP14; DUSP15; DUSP16; DUSP18; DUSP19; DUSP2; DUSP21; DUSP22; DUSP23; DUSP26; DUSP28.
GALNT16 catalyses a step that follows the step catalysed by DUSP29; DUSP3; DUSP4; DUSP5; DUSP6; DUSP7; DUSP8; DUSP9; EPM2A; GALE [PMID 15175331]; ILKAP; OGA [PMID 11788610]; PHLPP1; PHLPP2; PPEF1; PPEF2; PPM1A; PPM1B; PPM1D; PPM1E; PPM1F; PPM1G; PPM1H; PPM1J; PPM1K.
GALNT16 catalyses a step that follows the step catalysed by PPM1L; PPM1M; PPM1N; PPP1CA; PPP1CC; PPP1R10; PPP1R1C; PPP1R2C; PPP1R2P1; PPP1R3B; PPP1R3C; PPP1R3D; PPP1R7; PPP2CA; PPP2R1A; PPP2R5C; PPP3CA; PPP3CB; PPP3CC; PPP3R2; PPP4C; PPP4R1L; PPP4R2; PPP5C; PPP6C.
GALNT16 catalyses a step that follows the step catalysed by PPTC7; PTEN [PMID 9256433]; PTPMT1; SSH1; SSH2; SSH3; SSU72; UBLCP1; UGT2A1.
GALNT16 catalyses a step that precedes the step catalysed by NME1 [PMID 9924799]; NME2 [PMID 9924799]; NME2P1; NME3; NME4 [PMID 9098850]; NME5; NME6; NME7; RRM1 [PMID 16376858]; RRM2 [PMID 16376858]; RRM2B.
GALNT16 controls consumption of UDP-N-acetyl-alpha-D-galactosamine(2-).
GALNT16 controls production of UDP(3-) [PMID 9295285, 9394011, 22183981].